Mechanism graph of the regulatory role of circ_0000811 in cerebral ischemic vertigo
Circ_0000811 acts as a miR-15b sponge and inhibits Prkar2a-mediated JAK2/STAT1 pathway to attenuate cerebral ischemic vertigo. Rui Huang, et al. Cell Death Discov. 2022;8:247. PMC9068921, F7

Circ_0000811 upregulates Prkar2a and inactivates the JAK2/STAT1 axis through competitively binding to miR-15b and thus ameliorates cerebral ischemic vertigo.

Possible Homo sapiens genes, matched automatically to the figure's text: PRKAR2A, STAT1, JAK2
Possible Mus musculus genes, matched automatically to the figure's text: Prkar2a, Stat1, Jak2
